L-homocysteine biosynthesis in Coxiella burnetii (strain CbuG_Q212) (Coxiella burnetii (strain Q212))

Class: Amino-acid biosynthesis

Sub-pathway: L-homocysteine from S-adenosyl-L-homocysteine
Step 1 of 1: Adenosylhomocysteinase, gene ahcY (CbuG_2041), UniProt B6J3R0, EC 3.13.2.1
  S-adenosyl-L-homocysteine + H2O = L-homocysteine + adenosine [RHEA:21708]
  Cofactors: NAD(+)
  Location: Cytoplasm
  Evidence for the pathway: by sequence model
